RHEA:12937: 1-acylglycerophosphocholine O-acyltransferase

Enzyme classification: EC 2.3.1.23, 1-acylglycerophosphocholine O-acyltransferase
Equation: a 1-acyl-sn-glycero-3-phosphocholine + an acyl-CoA = a 1,2-diacyl-sn-glycero-3-phosphocholine + CoA
Left side:
- a 1-acyl-sn-glycero-3-phosphocholine [1-O-acyl-sn-glycero-3-phosphocholine]: CHEBI:58168; formula C9H19NO7PR, charge 0; SMILES [1*]C(=O)OC[C@@H](O)COP(=O)([O-])OCC[N+](C)(C)C
- an acyl-CoA [acyl-CoA(4−)]: CHEBI:58342; formula C22H31N7O17P3SR, charge -4; SMILES [1*]C(=O)SCCNC(=O)CCNC(=O)[C@H](O)C(C)(C)COP(=O)([O-])OP(=O)([O-])OC[C@H]1O[C@@H](n2cnc3c(N)ncnc32)[C@H](O)[C@@H]1OP(=O)([O-])[O-]
Right side:
- a 1,2-diacyl-sn-glycero-3-phosphocholine [1,2-diacyl-sn-glycero-3-phosphocholine]: CHEBI:57643; formula C10H18NO8PR2, charge 0; SMILES [1*]C(=O)OC[C@H](COP(=O)([O-])OCC[N+](C)(C)C)OC([2*])=O
- CoA [coenzyme A(4−)]: CHEBI:57287; formula C21H32N7O16P3S, charge -4; SMILES CC(C)(COP(=O)([O-])OP(=O)([O-])OC[C@H]1O[C@@H](n2cnc3c(N)ncnc32)[C@H](O)[C@@H]1OP(=O)([O-])[O-])[C@@H](O)C(=O)NCCC(=O)NCCS
Reaction SMILES (left to right): [1*]C(=O)OC[C@@H](O)COP(=O)([O-])OCC[N+](C)(C)C.[1*]C(=O)SCCNC(=O)CCNC(=O)[C@H](O)C(C)(C)COP(=O)([O-])OP(=O)([O-])OC[C@H]1O[C@@H](N2C=NC3=C2N=CN=C3N)[C@H](O)[C@@H]1OP(=O)([O-])[O-]>>[1*]C(=O)OC[C@]([H])(COP(=O)([O-])OCC[N+](C)(C)C)OC([2*])=O.CC(C)(COP(=O)([O-])OP(=O)([O-])OC[C@H]1O[C@@H](N2C=NC3=C2N=CN=C3N)[C@H](O)[C@@H]1OP(=O)([O-])[O-])[C@@H](O)C(=O)NCCC(=O)NCCS
Status: approved, chemically balanced.
Gene Ontology function: GO:0047184 1-acylglycerophosphocholine O-acyltransferase activity
Cross-references: Reactome R-HSA-1482547.2; MetaCyc 2.3.1.23-RXN; KEGG R01318
General form of 14 reaction(s):
- a 1-acyl-sn-glycero-3-phosphocholine + (9Z)-octadecenoyl-CoA = a 1-acyl-2-(9Z)-octadecenoyl-sn-glycero-3-phosphocholine + CoA (RHEA:33359)
- octadecanoyl-CoA + 1-hexadecanoyl-sn-glycero-3-phosphocholine = 1-hexadecanoyl-2-octadecanoyl-sn-glycero-3-phosphocholine + CoA (RHEA:35987)
- (4Z,7Z,10Z,13Z,16Z,19Z)-docosahexaenoyl-CoA + 1-hexadecanoyl-sn-glycero-3-phosphocholine = 1-hexadecanoyl-2-(4Z,7Z,10Z,13Z,16Z,19Z-docosahexaenoyl)-sn-glycero-3-phosphocholine + CoA (RHEA:37475)
- dodecanoyl-CoA + 1-hexadecanoyl-sn-glycero-3-phosphocholine = 1-hexadecanoyl-2-dodecanoyl-sn-glycero-3-phosphocholine + CoA (RHEA:37515)
- a 1-acyl-sn-glycero-3-phosphocholine + (5Z,8Z,11Z,14Z)-eicosatetraenoyl-CoA = 1-acyl-2-(5Z,8Z,11Z,14Z-eicosatetraenoyl)-sn-glycero-3-phosphocholine + CoA (RHEA:37559)
- (9Z,12Z)-octadecadienoyl-CoA + a 1-acyl-sn-glycero-3-phosphocholine = 1-acyl-2-(9Z,12Z)-octadecadienoyl-sn-glycero-3-phosphocholine + CoA (RHEA:37563)
- 1-hexadecanoyl-sn-glycero-3-phosphocholine + acetyl-CoA = 1-hexadecanoyl-2-acetyl-sn-glycero-3-phosphocholine + CoA (RHEA:37703)
- 1-octadecanoyl-sn-glycero-3-phosphocholine + acetyl-CoA = 1-octadecanoyl-2-acetyl-sn-glycero-3-phosphocholine + CoA (RHEA:37707)
- a 1-acyl-sn-glycero-3-phosphocholine + hexadecanoyl-CoA = 1-acyl-2-hexadecanoyl-sn-glycero-3-phosphocholine + CoA (RHEA:37803)
- hexanoyl-CoA + 1-hexadecanoyl-sn-glycero-3-phosphocholine = 1-hexadecanoyl-2-hexanoyl-sn-glycero-3-phosphocholine + CoA (RHEA:37855)
- octanoyl-CoA + 1-hexadecanoyl-sn-glycero-3-phosphocholine = 1-hexadecanoyl-2-octanoyl-sn-glycero-3-phosphocholine + CoA (RHEA:37859)
- decanoyl-CoA + 1-hexadecanoyl-sn-glycero-3-phosphocholine = 1-hexadecanoyl-2-decanoyl-sn-glycero-3-phosphocholine + CoA (RHEA:37863)
- tetradecanoyl-CoA + 1-hexadecanoyl-sn-glycero-3-phosphocholine = 1-hexadecanoyl-2-tetradecanoyl-sn-glycero-3-phosphocholine + CoA (RHEA:37867)
- 1-heptadecanoyl-sn-glycero-3-phosphocholine + hexacosanoyl-CoA = 1-heptadecanoyl-2-hexacosanoyl-sn-glycero-3-phosphocholine + CoA (RHEA:87879)

Enzymes curated in Swiss-Prot (43 proteins, 17 organisms):
- Arabidopsis thaliana (Mouse-ear cress): LPCAT1, Lysophospholipid acyltransferase 1 (F4IDU4; physiological direction left-to-right; experimental; PMID:18154737, PMID:24189065); LPEAT1, Lysophospholipid acyltransferase LPEAT1 (Q8L7R3; physiological direction left-to-right; experimental; PMID:19445718, PMID:28408542); LPEAT2, Lysophospholipid acyltransferase LPEAT2 (Q8S8S2; physiological direction left-to-right; experimental; PMID:19445718, PMID:28408542); LPCAT2, Lysophospholipid acyltransferase 2 (Q9CAN8; physiological direction left-to-right; experimental; PMID:18154737, PMID:24189065)
- Caenorhabditis elegans: mboa-6, Lysophospholipid acyltransferase 5 (O01925; experimental; PMID:18782225)
- Drosophila melanogaster (Fruit fly): LPCAT, Lysophosphatidylcholine acyltransferase (Q0KHU5; by similarity); oys, Lysophospholipid acyltransferase 6 (Q6NN55; physiological direction left-to-right; experimental; PMID:19864461); frj, Membrane-bound acylglycerophosphatidylinositol O-acyltransferase frj (Q9VMD5; physiological direction left-to-right; experimental; PMID:19864461); nes, Lysophospholipid acyltransferase 5 (Q9VVX5; physiological direction left-to-right; experimental; PMID:19864461)
- Homo sapiens (Human): PRDX6, Peroxiredoxin-6 (P30041; experimental; PMID:26830860); LPCAT4, Lysophospholipid acyltransferase LPCAT4 (Q643R3; physiological direction left-to-right; experimental; PMID:18458083); LPCAT3, Lysophospholipid acyltransferase 5 (Q6P1A2; physiological direction left-to-right; experimental; PMID:18195019, PMID:18772128, PMID:18782225); MBOAT1, Membrane-bound glycerophospholipid O-acyltransferase 1 (Q6ZNC8; physiological direction left-to-right; experimental; PMID:18772128); MBOAT2, Membrane-bound glycerophospholipid O-acyltransferase 2 (Q6ZWT7; physiological direction left-to-right; experimental; PMID:18772128); LPCAT2, Lysophosphatidylcholine acyltransferase 2 (Q7L5N7; experimental; PMID:21498505); LPCAT1, Lysophosphatidylcholine acyltransferase 1 (Q8NF37; experimental; PMID:18156367, PMID:21498505)
- Mus musculus (Mouse): Prdx6, Peroxiredoxin-6 (O08709; experimental; PMID:26830860); Lpcat1, Lysophosphatidylcholine acyltransferase 1 (Q3TFD2; experimental; PMID:16704971, PMID:18156367, PMID:18285344); Lpcat4, Lysophospholipid acyltransferase LPCAT4 (Q6NVG1; experimental; PMID:18156367); Mboat1, Membrane-bound glycerophospholipid O-acyltransferase 1 (Q8BH98; physiological direction left-to-right; by similarity); Lpcat2, Lysophosphatidylcholine acyltransferase 2 (Q8BYI6; experimental; PMID:17182612, PMID:18156367); Mboat2, Membrane-bound glycerophospholipid O-acyltransferase 2 (Q8R3I2; physiological direction left-to-right; experimental; PMID:18287005); Lpcat3, Lysophospholipid acyltransferase 5 (Q91V01; physiological direction left-to-right; experimental; PMID:18287005, PMID:25898003)
- Rattus norvegicus (Rat): Prdx6, Peroxiredoxin-6 (O35244; experimental; PMID:26830860); Lpcat2, Lysophosphatidylcholine acyltransferase 2 (P0C1Q3; by similarity); Lpcat1, Lysophosphatidylcholine acyltransferase 1 (Q1HAQ0; experimental; PMID:16864775); Mboat2, Membrane-bound glycerophospholipid O-acyltransferase 2 (Q3T1J2; physiological direction left-to-right; by similarity); Lpcat3, Lysophospholipid acyltransferase 5 (Q5FVN0; physiological direction left-to-right; by similarity)
- Saccharomyces cerevisiae (strain ATCC 204508 / S288c) (Baker's yeast): SLC1, 1-acyl-sn-glycerol-3-phosphate acyltransferase (P33333; physiological direction left-to-right; experimental; PMID:26643989); ALE1, Lysophospholipid acyltransferase (Q08548; physiological direction left-to-right; experimental; PMID:17890783, PMID:26643989)
- Bos taurus (Bovine): PRDX6, Peroxiredoxin-6 (O77834; by similarity); LPCAT3, Lysophospholipid acyltransferase 5 (Q3SZL3; physiological direction left-to-right; by similarity)
- Danio rerio (Zebrafish) (Brachydanio rerio): lpcat1, Lysophosphatidylcholine acyltransferase 1 (Q1LWG4; by similarity); lpcat2, Lysophosphatidylcholine acyltransferase 2 (Q502J0; by similarity)
- Gallus gallus (Chicken): PRDX6, Peroxiredoxin-6 (Q5ZJF4; by similarity); mboat2, Membrane-bound glycerophospholipid O-acyltransferase 2 (Q5ZKL6; physiological direction left-to-right; by similarity)
- Macaca fascicularis (Crab-eating macaque) (Cynomolgus monkey): PRDX6, Peroxiredoxin-6 (Q2PFL9; by similarity)
- Mesocricetus auratus (Golden hamster): PRDX6, Peroxiredoxin-6 (P86215; by similarity)
- Pongo abelii (Sumatran orangutan) (Pongo pygmaeus abelii): PRDX6, Peroxiredoxin-6 (Q5R7E0; by similarity)
- Schizosaccharomyces pombe (strain 972 / ATCC 24843) (Fission yeast): ale1, Lysophospholipid acyltransferase (O42916)
- Sus scrofa (Pig): PRDX6, Peroxiredoxin-6 (Q9TSX9; by similarity)
- Xenopus laevis (African clawed frog): lpcat4, Lysophospholipid acyltransferase LPCAT4 (Q6DCK1)
- Xenopus tropicalis (Western clawed frog) (Silurana tropicalis): lpcat4, Lysophospholipid acyltransferase LPCAT4 (Q28C60)

Literature: PMID:18195019, PMID:18772128
